Data on one enzyme class from the literature (BRENDA) (part 2 of 2)

Storage:
- -80°C, stable for at least 6 months; Agaricus bisporus [Wannet 1998]

Cloning:
- expression in Escherichia coli; Schizophyllum commune [Goedl 2006]

Purification:
- 95% purity; Schizophyllum commune [Eis 1998]
- homogeneity; Pleurotus ostreatus [Kitamoto 2000]
- partial; Flammulina velutipes [Kitamoto 1988]
- recombinant enzyme; Schizophyllum commune [Goedl 2006]
- trehalose phosphorylase from the basidiomycete Pleurotus ostreatus (PoTPase) is isolated from fungal fruit bodies through 500-fold purification with a yield of 44%; Pleurotus ostreatus [Schwarz 2007]

Application:
- synthesis (sucrose is converted to alpha,alpha-trehalose in about 60% yield using a coupled enzyme system composed of sucrose phosphorylase from Leuconostoc mesenteroides, glucose isomerase from Streptomyces murinus and the appropriately stabilized PoTPase); Pleurotus ostreatus [Schwarz 2007]

Enzyme: EC 2.4.1.231: alpha,alpha-trehalose phosphorylase (configuration-retaining).
Names used:
- PoTPase; Pleurotus ostreatus [Schwarz 2007]
- ScTPase; Schizophyllum commune [Goedl 2006, Brecker 2008, Goedl 2008]
- TP2 (a loop 3 variant of Lactobacillus acidophilus maltose phosphorylase); Lactobacillus acidophilus [Nakai 2010]
- TP3 (a loop 3 variant of Lactobacillus acidophilus maltose phosphorylase); Lactobacillus acidophilus [Nakai 2010]
- trehalose phosphorylase; Ascaris suum, Pleurotus ostreatus, Schizophyllum commune [Dmitryjuk 2004, Schwarz 2007, Brecker 2008, Goedl 2008]

References:
[Eis 1998] Eis, C.; Albert, M.; Dax, K.; Nidetzky, B. The stereochemical course of the reaction mechanism of trehalose phosphorylase from Schizophyllum commune (1998), FEBS Lett., 440, 440-443.
[Kitamoto 1988] Kitamoto, Y.; Akashi, H.; Tanaka, H.; Mori, N. alpha-Glucose-1-phosphate formation by a novel trehalose phosphorylase from Flammulina velutipes (1988), FEMS Microbiol. Lett., 55, 147-149.
[Kitamoto 2000] Kitamoto, Y.; Osaki, N.; Tanaka, H.; Sasaki, H.; Mori, N. Purification and properties of alpha-glucose 1-phosphate-forming trehalose phosphorylase from a basidiomycete, Pleurotus ostreatus (2000), Mycoscience, 41, 607-613.
[Wannet 1998] Wannet, W.J.; Op den Camp, H.J.; Wisselink, H.W.; van der Drift, C.; Van Griensven, L.J.; Vogels, G.D. Purification and characterization of trehalose phosphorylase from the commercial mushroom Agaricus bisporus (1998), Biochim. Biophys. Acta, 1425, 177-188.
[Dmitryjuk 2004] Dmitryjuk, M.; Zoltowska, K. Trehalose catabolism enzymes in tissues of Ascaris suum (Nematoda) (2004), Helminthologia, 41, 63-66.
[Goedl 2006] Goedl, C.; Griessler, R.; Schwarz, A.; Nidetzky, B. Structure-function relationships for Schizophyllum commune trehalose phosphorylase and their implications for the catalytic mechanism of family GT-4 glycosyltransferases (2006), Biochem. J., 397, 491-500.
[Schwarz 2007] Schwarz, A.; Goedl, C.; Minani, A.; Nidetzky, B. Trehalose phosphorylase from Pleurotus ostreatus: characterization and stabilization by covalent modification, and application for the synthesis of alpha,alpha-trehalose (2007), J. Biotechnol., 129, 140-150.
[Brecker 2008] Brecker, L.; Schwarz, A.; Goedl, C.; Kratzer, R.; Tyl, C.E.; Nidetzky, B. Studying non-covalent enzyme carbohydrate interactions by STD NMR (2008), Carbohydr. Res., 343, 2153-2161.
[Goedl 2008] Goedl, C.; Nidetzky, B. The phosphate site of trehalose phosphorylase from Schizophyllum commune probed by site-directed mutagenesis and chemical rescue studies (2008), FEBS J., 275, 903-913.
[Nakai 2010] Nakai, H.; Petersen, B.O.; Westphal, Y.; Dilokpimol, A.; Abou Hachem, M.; Duus, J.?.; Schols, H.A.; Svensson, B. Rational engineering of Lactobacillus acidophilus NCFM maltose phosphorylase into either trehalose or kojibiose dual specificity phosphorylase (2010), Protein Eng. Des. Sel., 23, 781-787.